Organism: Homo sapiens
Source: CellPhoneDB v5

Ligand -> receptor pairs (+ joins subunits):
SPX -> GALR2 (made or released through GALR2+GPR151) (ligand-receptor)
SPX -> GALR3 (made or released through GALR3+GPR151) (ligand-receptor)

Ligand-side genes: SPX (Spexin)
Receptor genes: GALR2 (Galanin receptor type 2); GALR3 (Galanin receptor type 3); GPR151 (G protein-coupled receptor 151)

Signalling family: Signaling by Spexin precursor